MNAT1 (Homo sapiens): relations recorded in Comparative Toxicogenomics Database
This database curates links between chemicals and genes. Its gene-to-gene pairs are inferred by rule, often only because both genes are linked to the same chemical, so the cited papers may not show a direct effect.

MNAT1 is affected by Aflatoxin B2 alpha [PMID 30157460]; CGP 52608 [PMID 28238834]; FR900359 [PMID 37730182]; Gold [PMID 25523186]; Lactic Acid [PMID 30851411]; N(alpha)-methyl-L-tryptophan [PMID 31054353]; N-methyl-4-phenylpyridinium; U0126 [PMID 12710931]; all-trans-retinoic acid [PMID 16935935]; antimycin A [PMID 33512557]; benzo[a]pyrene [PMID 20064835, 27901495]; benzo[a]pyrene diol epoxide I [PMID 20382639]; bisphenol A [PMID 29275510, 31601247]; cadmium dichloride [PMID 24527689]; cisplatin [PMID 19561079, 27594783]; coumarin [PMID 35688186]; dicrotophos [PMID 28302478]; disodium selenite [PMID 16705456]; fenpyroximate [PMID 33512557]; genistein [PMID 20884965]; ivermectin [PMID 32959892]; picoxystrobin [PMID 33512557]; sodium arsenite [PMID 12016162]; tebufenpyrad [PMID 33512557]; trichostatin A [PMID 28542535].
MNAT1 is affected by valproic acid [PMID 29154799]; vorinostat [PMID 27188386].
MNAT1 is in a complex with RORA.